Text mining of the figure suggests these Homo sapiens genes: EPO, EPOR, AR, MYD88, TAM, AXL, TYRO3
Text mining of the figure suggests these Mus musculus genes: Epo, Epor, Ar, nr, Myd88, Axl, Tyro3

Caption: Proposed mechanisms of Wuzi-Yanzong prescription alleviates Spermatogenesis Disorder induced by acute THS.
Paper: Wuzi-Yanzong prescription alleviates spermatogenesis disorder induced by heat stress dependent on Akt, NF-κB signaling pathway. Su-Qin Hu, et al. Sci Rep. 2021;11:18824. PMC8458393, F8
Pathway figure: Wuzi-Yanzong prescription alleviates spermatogenesis disorder induced by heat stress dependent on Akt, NFKB signaling pathway
